Biosynthesis of fusilassin in Thermobifida fusca YX

Organism: Thermobifida fusca YX (NCBI taxon 269800)
Biosynthetic class: ribosomal, RiPP (RiPP type Lasso peptide; peptidases fusB; precursor peptide fusA, core WYTAEWGLELIFVFPRFI; other crosslink between residues 1 and 9 (isopeptide bond with threaded tail))
Locus: CP000088.1, positions 1333039-1338128
Annotation: completeness unknown, quality questionable.

Compounds
- fusilassin: also called fuscanodin; class Macrocyclic; structure evidence: Mass spectrometry [doi:10.1021/jacs.8b09928, doi:10.1021/jacs.8b10724]

Genes, in cluster order
- fusD (Tfu_1142, AAZ55180.1; 578 aa, - strand): ABC-type multidrug transport system ATPase and permease components. predicted role: transport
- fusB (Tfu_1143, AAZ55181.1; 138 aa, - strand): Lasso peptidase. predicted role: biosynthetic; domains PF13471
- fusE (Tfu_1144, AAZ55182.1; 90 aa, - strand): RRE. predicted role: biosynthetic, additional; domains Stand_Alone_Lasso_RRE, Lasso_Fused_RRE, PF05402
- fusC (Tfu_1145, AAZ55183.1; 610 aa, - strand): lasso peptide cyclase. predicted role: biosynthetic; domains Asn_synthase; EC 6.3.5.4
- fusA (40 aa, - strand): precursor

References: PMID 30589265, doi:10.1021/jacs.8b09928, doi:10.1021/jacs.8b10724